Other reactions (part 24 of 36)

ModelSEED model template for human. Each reaction is followed by the functional roles that bring it into a model.

H2O + Benzoyl-CoA => CoA + H+ + Benzoate (rxn23759; gapfilling)
NADPH + O2 + H+ + Benzoyl-CoA => H2O + NADP + 2-hydroxybenzoyl-CoA (rxn23762; gapfilling)
H2O + 2-hydroxybenzoyl-CoA => CoA + H+ + SALC (rxn23763; gapfilling)
CELLULOSE <=> Cellodextrins (rxn23764; gapfilling)
S-Adenosyl-L-methionine + 1-4-alpha-D-galacturonosyl <=> S-Adenosyl-homocysteine + Methylesterified-homogalacturonan (rxn23767; gapfilling)
H2O + Methylesterified-homogalacturonan <=> H+ + Methanol + 1-4-alpha-D-galacturonosyl (rxn23769; gapfilling)
NADP + 18-Hydroxyoleate <=> NADPH + H+ + 18-Oxooleate (rxn23772; gapfilling)
H2O + NADP + 18-Oxooleate <=> NADPH + 2 H+ + Octadec-9-ene-1,18-dioic-acid (rxn23773; gapfilling)
H2O + Carbon disulfide <=> H+ + H2S + Carbonyl sulfide (rxn23777; gapfilling)
2 NADPH + O2 + L-Cysteine + 4-Methylthiobutanaldoxime => 2 H2O + 2 NADP + S-(4-methylthiobutylhydroximoyl)-L-cysteine (rxn23782; gapfilling)
4-Methylthiobutylthiohydroximate + UDP-GLUCOSE => UDP + 3-Methylthiopropyl-desulfoglucosinolate (rxn23783; gapfilling)
O2 + Glucoiberin <=> H+ + Sinigrin + methanesulfonate (rxn23785; gapfilling)
Glucoiberin <=> 3-hydroxypropyl-glucosinolate (rxn23786; gapfilling)
Benzoyl-CoA + 3-hydroxypropyl-glucosinolate => CoA + 3-benzoyloxypropyl-glucosinolate (rxn23787; gapfilling)
3,4-Didehydroadipyl-CoA <=> trans-2,3-dehydroadipyl-coA (rxn23788; gapfilling)
H2O + trans-2,3-dehydroadipyl-coA <=> (3S)-3-Hydroxyadipyl-CoA (rxn23789; gapfilling)
O2 + 2,3-Dihydroxy-2'-carboxybiphenyl => H+ + 2-hydroxy-6-(2-carboxyphenyl)-6-oxo-2,4-hexadienoate (rxn23794; gapfilling)
H2O + 2-hydroxy-6-(2-carboxyphenyl)-6-oxo-2,4-hexadienoate => H+ + Oxopent-4-enoate + Phthalate (rxn23795; gapfilling)
Glyceraldehyde3-phosphate => D-Ribulose5-phosphate (rxn23807; gapfilling)
2 H2O + Acetyl-CoA => CoA + Glyoxalate + 5 H+ (rxn23808; gapfilling)
H2O + Methanamine + Oxidized-Amicyanins <=> NH3 + Formaldehyde + 2 H+ + Reduced-Amicyanins (rxn23809; gapfilling)
Methanol + 2 Cytochromes-CL-Ox <=> Formaldehyde + 2 H+ + 2 Cytochromes-CL-Red (rxn23811; gapfilling)
5,10-Methylenetetrahydromethanopterin + NAD-P-OR-NOP <=> 5,10-Methenyltetrahydromethanopterin + NADH-P-OR-NOP (rxn23813; gapfilling)
H2O + 5-Formyl-H4MPT => Formate + H+ + H4MPT (rxn23815; gapfilling)
Indoleacetate + POLYPEPTIDE <=> INDOLE-3-ACETYL-POLYPEPTIDE (rxn23819; gapfilling)
ATP + L-Alanine + Indoleacetate => PPi + AMP + H+ + IAA-Ala (rxn23820; gapfilling)
ATP + L-Leucine + Indoleacetate => PPi + AMP + H+ + IAA-Leu (rxn23821; gapfilling)
ATP + L-Aspartate + Indoleacetate => PPi + AMP + H+ + IAA-Asp (rxn23822; gapfilling)
ATP + L-Glutamate + Indoleacetate => PPi + AMP + H+ + IAA-Glu (rxn23823; gapfilling)
ATP + L-Glutamine + Indoleacetate => PPi + AMP + H+ + IAA-Gln (rxn23824; gapfilling)
H2O + IAA-Ala <=> L-Alanine + Indoleacetate (rxn23826; gapfilling)
H2O + IAA-Leu <=> L-Leucine + Indoleacetate (rxn23828; gapfilling)
Indole-3-acetyl-beta-1-D-glucose <=> 4-O-indol-3-ylacetyl-beta-D-glucose (rxn23833; gapfilling)
Indole-3-acetyl-beta-1-D-glucose <=> 6-O-indol-3-ylacetyl-beta-D-glucose (rxn23834; gapfilling)
H2O + 6-O-indol-3-ylacetyl-beta-D-glucose <=> H+ + beta-D-Glucose + Indoleacetate (rxn23835; gapfilling)
H2O + 4-O-indol-3-ylacetyl-beta-D-glucose <=> H+ + beta-D-Glucose + Indoleacetate (rxn23836; gapfilling)
H2O + Indole-3-acetyl-beta-1-D-glucose <=> H+ + beta-D-Glucose + Indoleacetate (rxn23837; gapfilling)
H2O + Indole-3-acetyl-myo-inositol <=> H+ + L-Inositol + Indoleacetate (rxn23838; gapfilling)
H2O + 5-O-(Indol-3-ylacetyl-myo-inositol) D-galactoside => beta D-Galactose + Indole-3-acetyl-myo-inositol (rxn23839; gapfilling)
H2O + Indoleacetate => 2 H+ + 2-indolinone-3-acetate (rxn23840; gapfilling)
2-indolinone-3-acetate => 7-hydroxy-2-indolinone-3-acetic acid (rxn23841; gapfilling)
7-hydroxy-2-indolinone-3-acetic acid + Glucosylated-Glucose-Acceptors <=> 7-(o-beta-glucopyranosyl)-2-oxindole-3-acetic acid + Non-Glucosylated-Glucose-Acceptors (rxn23842; gapfilling)
IAA-Asp => 2-oxindole-3-acetyl-asp (rxn23843; gapfilling)
H2O + 2-oxindole-3-acetyl-asp <=> L-Aspartate + 2-indolinone-3-acetate (rxn23844; gapfilling)
2-oxindole-3-acetyl-asp => 3-hydroxy-2-indolone-3-acetyl-aspartic acid (rxn23845; gapfilling)
3-hydroxy-2-indolone-3-acetyl-aspartic acid => 3-(O-beta-glucosyl)-2-indolone-3-acetyl-aspartic acid (rxn23846; gapfilling)
2-indolinone-3-acetate => 2-OXINDOLE-3-ACETYL-HEXOSE (rxn23847; gapfilling)
H2O + NAD + Glyceraldehyde3-phosphate <=> NADH + 2 H+ + 3-Phosphoglycerate (rxn23850; gapfilling)
H2O + H+ + Hydrazine => NH3 + Hydroxylamine (rxn23851; gapfilling)
3 H+ + Nitrite + Donor-H2 <=> H2O + Hydroxylamine + Acceptor (rxn23852; gapfilling)
Pyruvate + Hydroxylamine <=> H2O + pyruvic oxime (rxn23853; gapfilling)
O2 + pyruvic oxime => Pyruvate + Nitrite (rxn23854; gapfilling)
NADPH + 3 H+ + 2 Ascorbate radical => NADP + 2 L-Ascorbate (rxn23859; gapfilling)
O2 + 4 L-Ascorbate => 2 H2O + 4 H+ + 4 Ascorbate radical (rxn23860; gapfilling)
H2O + ATP + Malonyl-CoA + Daidzin => CoA + PPi + AMP + H+ + Malonyldaidzin (rxn23864; gapfilling)
H2O + Malonyldaidzin <=> H+ + Malonate + Daidzin (rxn23865; gapfilling)
Geranylgeranyl diphosphate + PROT-CYS <=> PPi + S-GERANYLGERANYL-PROTEIN (rxn23872; gapfilling)
O2 + Indoleacetate => 3-OH-2-oxindole-3-acetate (rxn23879; gapfilling)
2 H+ + 3-OH-2-oxindole-3-acetate <=> Acetate + Dioxindole (rxn23880; gapfilling)
Dioxindole => 2 H+ + Isatin (rxn23881; gapfilling)
H+ + alpha-aminophenyl glyoxylate => H2O + Isatin (rxn23882; gapfilling)
Anthranilate => alpha-aminophenyl glyoxylate (rxn23883; gapfilling)
H+ + 24-Methylenecycloartanol + Demethylated-methyl-acceptors <=> Cycloeucalenol + Methylated-methyl-acceptors (rxn23887; gapfilling)
O2 + CPD66-39 <=> 2R-HYDROPEROXY-FATTY-ACIDS (rxn23889; gapfilling)
H+ + 2R-HYDROPEROXY-FATTY-ACIDS <=> H2O + CO2 + Fatty-Aldehydes (rxn23890; gapfilling)
2R-HYDROPEROXY-FATTY-ACIDS <=> 2R-HYDROXY-FATTY-ACIDS (rxn23891; gapfilling)
H2O + NAD + Fatty-Aldehydes <=> NADH + H+ + Fatty-Acids (rxn23892; gapfilling)
H+ + 24-Methylene lophenol + Demethylated-methyl-acceptors <=> Episterol + Methylated-methyl-acceptors (rxn23893; gapfilling)
H+ + 24-Ethylidene lophenol + Demethylated-methyl-acceptors <=> avenasterol + Methylated-methyl-acceptors (rxn23899; gapfilling)
avenasterol <=> 2 H+ + 5-Dehydroavenasterol (rxn23901; gapfilling)
2 NADPH + 5-Dehydroavenasterol => 2 NADP + delta5-Avenasterol (rxn23902; gapfilling)
24-Methylenecholesterol <=> 24-methyldesmosterol (rxn23906; gapfilling)
4alpha-methyl-cholesta-8-enol => lophenol (rxn23918; gapfilling)
S-Adenosyl-L-methionine + Lathosterol => S-Adenosyl-homocysteine + H+ + lophenol (rxn23919; gapfilling)
Glycogens <=> Maltodextrins (rxn23920; gapfilling)
H2O + Isopentenyl-AMP <=> ribose-5-phosphate + N6-Dimethylallyladenine (rxn23924; gapfilling)
H2O + Isopentenyl adenosine <=> N6-Dimethylallyladenine + RIBOSE (rxn23926; gapfilling)
O2 + 2 H+ + 1,8-Cineol <=> H2O + 6-endo-Hydroxycineole (rxn23932; gapfilling)
Alkanes <=> Long-chain-alcohols (rxn23933; gapfilling)
O2 + Long-chain-alcohols <=> H2O2 + Fatty-Aldehydes (rxn23934; gapfilling)
2 NADPH + O2 + Fatty-Acids <=> H2O + 2 NADP + OMEGA-HYDROXY-FATTY-ACID (rxn23937; gapfilling)
O2 + OMEGA-HYDROXY-FATTY-ACID <=> H2O2 + OMEGA-ALDEHYDE-FATTY-ACID (rxn23938; gapfilling)
H2O + NAD + OMEGA-ALDEHYDE-FATTY-ACID <=> NADH + dicarboxylate (rxn23950; gapfilling)
tRNA-Containing-6Isopentenyladenosine <=> Cis-Prenyl-tRNAs (rxn23958; gapfilling)
2 NADPH + 2 O2 + L-Phenylalanine + 2 H+ => 3 H2O + 2 NADP + CO2 + N-Benzylformamide (rxn23961; gapfilling)
2 NADPH + O2 + L-Cysteine + (Z)-Phenylacetaldehyde oxime => 2 H2O + 2 NADP + S-(Phenylacetothiohydroximoyl)-L-cysteine (rxn23962; gapfilling)
H2O + FAD + N6-Dimethylallyladenine <=> Adenine + FADH2 + 3-Methylbut-2-enal (rxn23963; gapfilling)
H2O + FAD + Isopentenyl adenosine <=> Adenosine + FADH2 + 3-Methylbut-2-enal (rxn23966; gapfilling)
N6-Dimethylallyladenine + UDP-GLUCOSE => UDP + H+ + isopentenyladenine-7-N-glucoside (rxn23986; gapfilling)
UDP-glucose + N6-Dimethylallyladenine <=> UDP + H+ + isopentenyladenine-7-N-glucoside (rxn23987; gapfilling)
N6-Dimethylallyladenine + UDP-GLUCOSE => UDP + H+ + isopentenyladenine-9-N-glucoside (rxn23988; gapfilling)
UDP-glucose + N6-Dimethylallyladenine <=> UDP + H+ + isopentenyladenine-9-N-glucoside (rxn23989; gapfilling)
N-Benzyladenine + UDP-GLUCOSE => UDP + H+ + benzyladenine-7-N-glucoside (rxn23990; gapfilling)
N-Benzyladenine + UDP-GLUCOSE => UDP + H+ + benzyladenine-9-N-glucoside (rxn23992; gapfilling)
Kinetin + UDP-GLUCOSE => UDP + H+ + kinetin-7-N-glucoside (rxn23994; gapfilling)
Kinetin + UDP-GLUCOSE => UDP + H+ + kinetin-9-N-glucoside (rxn23996; gapfilling)
L-Alanine + 2-amino-4-carboxypyrimidine => H2O + CO2 + Lathyrine (rxn24011; gapfilling)
NADPH + O2 + H+ + 1beta-hydroxy-5-epiaristolochene => H2O + NADP + Capsidiol (rxn24014; gapfilling)
NADPH + O2 + H+ + 1-deoxy-capsidiol => H2O + NADP + Capsidiol (rxn24015; gapfilling)
ATP + H+ + Inositol 1,3,4,5,6-pentakisphosphate <=> ADP + DIPHOSPHO-1D-MYO-INOSITOL-TETRAKISPHOSPH (rxn24025; gapfilling)
Uracil => 2-hydroxy-4-carboxypyrimidine (rxn24029; gapfilling)
5-Methyltetrahydrofolate + 2 Oxidized-ferredoxins <=> 2 H+ + 5-10-Methylenetetrahydrofolate + 2 Reduced-ferredoxins (rxn24034; gapfilling)
NADPH + O2 + H+ + Isobutyronitrile => H2O + NADP + Acetone cyanhydrin (rxn24045; gapfilling)
Geranyldiphosphate => PPi + CPD-4893 (rxn24046; gapfilling)
Geranyldiphosphate => PPi + (+)-(1S)-alpha-thujene (rxn24047; gapfilling)
Geranyldiphosphate => PPi + (+)-2-carene (rxn24053; gapfilling)
Geranyldiphosphate => PPi + (Z)-beta-ocimene (rxn24054; gapfilling)
Acetyl-CoA + L-2-Aminoadipate => CoA + H+ + N2-Acetyl-L-aminoadipate (rxn24059; gapfilling)
O2 + L-Tryptophan + 3 H+ => H2O + CO2 + NH3 + Indoleacetaldehyde (rxn24070; gapfilling)
3-Indoleglycolaldehyde => 2 H+ + 3-indoleglyoxal (rxn24071; gapfilling)
O2 + 2 H+ + Indoleacetate => H2O + indole-3-glycolate (rxn24072; gapfilling)
O2 + 2 H+ + Indoleacetaldehyde => H2O + 3-Indoleglycolaldehyde (rxn24073; gapfilling)
NAD + indole-3-glycol <=> NADH + H+ + 3-Indoleglycolaldehyde (rxn24075; gapfilling)
indole-3-glycolate => 2 H+ + indole-3-glyoxylate (rxn24076; gapfilling)
H2O + 3-Indoleglycolaldehyde + Acceptor <=> H+ + Donor-H2 + indole-3-glycolate (rxn24077; gapfilling)
indole-3-glycol => 2 H+ + indole-3-ketol (rxn24078; gapfilling)
NAD + indole-3-ketol <=> NADH + H+ + 3-indoleglyoxal (rxn24079; gapfilling)
H2O + 3-indoleglyoxal + Acceptor <=> H+ + Donor-H2 + indole-3-glyoxylate (rxn24080; gapfilling)
GDP-mannose + ALPHA-D-MANNOSYLCHITOBIO <=> GDP + H+ + CPD-5161 (rxn24081; gapfilling)
GDP-mannose + CPD-5161 <=> GDP + H+ + CPD-5162 (rxn24083; gapfilling)
2 GDP-mannose + CPD-5162 => 2 GDP + 2 H+ + CPD-5164 (rxn24085; gapfilling)
CPD-171 + CPD-5164 => H+ + CPD-5165 + DOLICHOLP (rxn24087; gapfilling)
CPD-171 + CPD-5165 => H+ + CPD-5166 + DOLICHOLP (rxn24089; gapfilling)
CPD-171 + CPD-5166 => H+ + CPD-5167 + DOLICHOLP (rxn24091; gapfilling)
CPD-171 + CPD-5167 => H+ + CPD-5168 + DOLICHOLP (rxn24093; gapfilling)
CPD-166 + CPD-5168 => H+ + CPD-5169 + DOLICHOLP (rxn24095; gapfilling)
CPD-166 + CPD-5169 => H+ + CPD-5170 + DOLICHOLP (rxn24097; gapfilling)
CPD-166 + CPD-5170 => H+ + DOLICHOLP + OLIGOSACCHARIDE-DIPHOSPHODOLICHOL (rxn24099; gapfilling)
NADPH + H+ + UDP-GLUCOSE => H2O + NADP + UDP-L-rhamnose (rxn24102; gapfilling)
H2O + Indoleacetaldehyde + NAD-P-OR-NOP <=> 2 H+ + Indoleacetate + NADH-P-OR-NOP (rxn24106; gapfilling)
L-Serine + H+ => CO2 + Aminoethanol (rxn24108; gapfilling)
S-Adenosyl-L-methionine + Aminoethanol <=> S-Adenosyl-homocysteine + H+ + N-monomethylethanolamine (rxn24111; gapfilling)
S-Adenosyl-L-methionine + N-monomethylethanolamine => S-Adenosyl-homocysteine + H+ + N-dimethylethanolamine (rxn24112; gapfilling)
S-Adenosyl-homocysteine + H+ + Choline => S-Adenosyl-L-methionine + N-dimethylethanolamine (rxn24113; gapfilling)
CDPcholine + 1,2-Diacyl-sn-glycerol <=> CMP + H+ + Lecithin (rxn24114; gapfilling)
Tyramine => 4-Hydroxyphenylacetaldehyde (rxn24117; gapfilling)
O2 + L-Tyrosine => L-Dopa (rxn24119; gapfilling)
H+ + 3-Dehydrocarnitine => CO2 + trimethylaminoacetone (rxn24120; gapfilling)
3 H2O + trimethylaminoacetone => CO2 + 9 H+ + BET (rxn24121; gapfilling)
NADPH + O2 + H+ + alpha-Carotene => H2O + NADP + Zeinoxanthin (rxn24123; gapfilling)
NADPH + O2 + H+ + Zeinoxanthin => H2O + NADP + Lutein (rxn24124; gapfilling)
H2O + D,L-malic semialdehyde + NAD-P-OR-NOP <=> 2 H+ + L-Malate + NADH-P-OR-NOP (rxn24126; gapfilling)
H+ + (S)-2-Acetolactate + Acceptor <=> CO2 + DTYL + Donor-H2 (rxn24129; gapfilling)
ABEE + UDP-GLUCOSE => UDP + p-PAPA-Glc (rxn24130; gapfilling)
UDP-glucose + ABEE <=> UDP + p-PAPA-Glc (rxn24131; gapfilling)
NADH + O2 + H+ + DBTO <=> H2O + NAD + DBTO2 (rxn24136; gapfilling)
D-Fructose + NDP-glucoses <=> Sucrose + Nucleoside-Diphosphates (rxn24137; gapfilling)
2 NADH + O2 + H+ + DBTO2 <=> H2O + 2 NAD + 2'-Hydroxybiphenyl-2-sulfinate (rxn24138; gapfilling)
S-Adenosyl-L-methionine + 7-hydroxyisoflavones <=> S-Adenosyl-homocysteine + H+ + 7-methoxyisoflavones (rxn24139; gapfilling)
Betaine aldehyde hydrate => H2O + Betaine aldehyde (rxn24144; gapfilling)
O2 + 3beta-Hydroxy-4beta-methyl-5alpha-cholest-7-ene-4alpha-carbaldehyde + NADH-P-OR-NOP <=> H2O + 3beta-Hydroxy-4beta-methyl-5alpha-cholest-7-ene-4alpha-carboxylate + NAD-P-OR-NOP (rxn24145; gapfilling)
O2 + H+ + 4beta-Hydroxymethyl-4alpha-methyl-5alpha-cholest-7-en-3beta-ol + NADH-P-OR-NOP <=> 2 H2O + 3beta-Hydroxy-4beta-methyl-5alpha-cholest-7-ene-4alpha-carbaldehyde + NAD-P-OR-NOP (rxn24146; gapfilling)
ADP + Phosphate + FORMYL-THF-GLU-N <=> ATP + Formate + THF-GLU-N (rxn24148; gapfilling)
UDP-N-acetylglucosamine + Decaprenol phosphate <=> UMP + GlcNAc-PP-C50 (rxn24150; gapfilling)
H2O + 3-Aminopropanal + NAD-P-OR-NOP <=> 2 H+ + beta-Alanine + NADH-P-OR-NOP (rxn24151; gapfilling)
H2O + NADP + 3-Aminopropanal <=> NADPH + 2 H+ + beta-Alanine (rxn24152; gapfilling)
beta-Alanine + (R)-Pantolactone <=> H+ + PAN (rxn24153; gapfilling)
NADH + O2 + H+ + 3-Methyl-quinolin-2-ol => NAD + 5,6-Dihydroxy-3-methyl-2-oxo-1,2,5,6-tetrahydroquinoline (rxn24155; gapfilling)
1-(3-aminopropyl)-4-aminobutanal <=> H2O + 1-(3-aminopropyl)-pyrrolinium (rxn24158; gapfilling)
1-(3-aminopropyl)-pyrrolinium <=> H+ + 1,5-diazabicyclononane (rxn24159; gapfilling)
O2 + 5,6-Dihydroxy-3-methyl-2-oxo-1,2-dihydroquinoline => H+ + 3-methyl-5-hydroxy-6-(3-carboxy-3-oxopropenyl)-1H-2-pyridon (rxn24160; gapfilling)
2-oxobut-3-enanoate + 2,5,6-trihydroxy-3-methylpyridine => H2O + 3-methyl-5-hydroxy-6-(3-carboxy-3-oxopropenyl)-1H-2-pyridon (rxn24161; gapfilling)
S-Adenosyl-L-methionine + beta-Alanine <=> S-Adenosyl-homocysteine + H+ + N-methyl-beta-alanine (rxn24162; gapfilling)
S-Adenosyl-L-methionine + N-methyl-beta-alanine => S-Adenosyl-homocysteine + H+ + N,N-dimethyl-beta-alanine (rxn24163; gapfilling)
UDP-N-acetylglucosamine + Inositol 3-phosphate <=> UDP + H+ + 1-O-(2-acetamido-2-deoxy-alpha-D-glucopyranosyl)-D-myo-inositol-3-phosphate (rxn24165; gapfilling)
O2 + 2-Oxoglutarate + GA25 => CO2 + Succinate + GA13 (rxn24168; gapfilling)
O2 + 2-Oxoglutarate + GA13 => CO2 + Succinate + GA43 (rxn24169; gapfilling)
O2 + 2-Oxoglutarate + GA25 => CO2 + Succinate + GA46 (rxn24170; gapfilling)
O2 + 2-Oxoglutarate + GA17 => CO2 + Succinate + GA28 (rxn24173; gapfilling)
O2 + 2-Oxoglutarate + GA28 => CO2 + Succinate + (2betaOH)-GA28 (rxn24174; gapfilling)
2-Oxosuccinamate + Donor-H2 <=> 2-hydroxysuccinamate + Acceptor (rxn24176; gapfilling)
H2O + 2-Oxosuccinamate => NH3 + Oxaloacetate (rxn24177; gapfilling)
GSH + Amino-Acids-20 <=> Cys-Gly + 5-L-GLUTAMYL-L-AMINO-ACID (rxn24179; gapfilling)
H2O + S-Substituted-Glutathione <=> L-Glutamate + CPD-6262 (rxn24182; gapfilling)
H2O + CPD-6262 <=> Glycine + S-Substituted-L-Cysteines (rxn24184; gapfilling)
H2O + 2-Hydroxy-6-oxo-7-methylocta-2,4-dienoate => H+ + Isobutyrate + 2-keto-4-pentenoate (rxn24185; gapfilling)
O2 + H+ + indol + NADH-P-OR-NOP <=> H2O + Indolin-2-one + NAD-P-OR-NOP (rxn24186; gapfilling)
O2 + H+ + Indolin-2-one + NADH-P-OR-NOP <=> H2O + Dioxindole + NAD-P-OR-NOP (rxn24188; gapfilling)
O2 + H+ + Dioxindole + NADH-P-OR-NOP <=> H2O + HBOA + NAD-P-OR-NOP (rxn24190; gapfilling)
O2 + H+ + HBOA + NADH-P-OR-NOP <=> H2O + DIBOA + NAD-P-OR-NOP (rxn24192; gapfilling)
O2 + 2-Oxoglutarate + (2R)-4-hydroxy-3-oxo-3,4-dihydro-2H-1,4-benzoxazin-2-yl beta-D-glucopyranoside => CO2 + Succinate + (2R)-4,7-dihydroxy-3-oxo-3,4-dihydro-2H-1,4-benzoxazin-2-yl beta-D-glucopyranoside (rxn24194; gapfilling)
S-Adenosyl-L-methionine + (2R)-4,7-dihydroxy-3-oxo-3,4-dihydro-2H-1,4-benzoxazin-2-yl beta-D-glucopyranoside <=> S-Adenosyl-homocysteine + H+ + (2R)-4-hydroxy-7-methoxy-3-oxo-3,4-dihydro-2H-1,4-benzoxazin-2-yl beta-D-glucopyranoside (rxn24195; gapfilling)
H2S + Glutathione amide <=> H+ + GASSH (rxn24196; gapfilling)
S-Adenosyl-L-methionine + SALC <=> S-Adenosyl-homocysteine + Methyl salicylate (rxn24199; gapfilling)
Acetyl-CoA + Phenylcarbinol => CoA + benzylacetate (rxn24202; gapfilling)
NADPH + O2 + 1,3-Propanediamine => H2O + NADP + N4-hydroxy-1-aminopropane (rxn24203; gapfilling)
Acetyl-CoA + N4-hydroxy-1-aminopropane <=> CoA + N4-acetyl-N4-hydroxy-1-aminopropane (rxn24204; gapfilling)
Citrate + 2 N4-acetyl-N4-hydroxy-1-aminopropane <=> 2 H2O + rhizobactin 1021 core (rxn24205; gapfilling)
rhizobactin 1021 core + a-lipid-moiety <=> (E)-4-[[3-(acetylhydroxyamino)propyl]-amino]-2-hydroxy-2-[2-[3-[hydroxy(1-oxo-2-decenyl)amino]propyl]amino]-2-oxoethyl]-4-oxobutanoic acid (rxn24206; gapfilling)
2-Oxo-5-aminovalerate => H2O + H+ + 1-Pyrroline-2-carboxylate (rxn24207; gapfilling)
Oxidized-Ferroproteins + Ubiquinols <=> 2 H+ + Reduced-Ferroproteins + Ubiquinones (rxn24208; gapfilling)
O2 + 4 H+ + Reduced-Ferroproteins => 2 H2O + Oxidized-Ferroproteins (rxn24210; gapfilling)
O2 + Reduced-Ferroproteins => H2O + Oxidized-Ferroproteins (rxn24211; gapfilling)
H+ + 4-Oxobutanoate + NADH-P-OR-NOP <=> 4-Hydroxybutanoate + NAD-P-OR-NOP (rxn24214; gapfilling)
3 H+ + Cacodylate <=> H2O + DMAIII (rxn24216; gapfilling)
L-Serine + H+ + 2-amino-4-carboxypyrimidine => H2O + CO2 + Lathyrine (rxn24217; gapfilling)
Arsenate + Purine-Ribonucleosides <=> H+ + Purine-Bases + ribose-1-arsenate (rxn24218; gapfilling)
H+ + Dihydrolipoate + ribose-1-arsenate <=> Arsenite + (R)-Lipoic acid + RIBOSE (rxn24223; gapfilling)
NADPH + 3-phosphoadenylylsulfate => NADP + Adenosine 3-5-bisphosphate + Sulfite (rxn24224; gapfilling)
DIBOA + UDP-GLUCOSE <=> UDP + H+ + (2R)-4-hydroxy-3-oxo-3,4-dihydro-2H-1,4-benzoxazin-2-yl beta-D-glucopyranoside (rxn24225; gapfilling)
DIMBOA + UDP-GLUCOSE <=> UDP + H+ + (2R)-4-hydroxy-7-methoxy-3-oxo-3,4-dihydro-2H-1,4-benzoxazin-2-yl beta-D-glucopyranoside (rxn24227; gapfilling)
UDP-glucose + DIMBOA <=> UDP + H+ + (2R)-4-hydroxy-7-methoxy-3-oxo-3,4-dihydro-2H-1,4-benzoxazin-2-yl beta-D-glucopyranoside (rxn24228; gapfilling)
S-Adenosyl-L-methionine + (2R)-4-hydroxy-7-methoxy-3-oxo-3,4-dihydro-2H-1,4-benzoxazin-2-yl beta-D-glucopyranoside <=> S-Adenosyl-homocysteine + H+ + 2-(2-hydroxy-7-methoxy-1,4-benzoxazin-3-one)-beta-D-glucopyranose (rxn24229; gapfilling)
H2O + (2R)-4-hydroxy-7-methoxy-3-oxo-3,4-dihydro-2H-1,4-benzoxazin-2-yl beta-D-glucopyranoside => beta-D-Glucose + DIMBOA (rxn24244; gapfilling)
2 BCCP-biotin-monomers <=> BCCP-dimers (rxn24246; gapfilling)
ATP + Inositol 1,4,5,6-tetrakisphosphate => ADP + H+ + Inositol 1,2,4,5,6-pentakisphosphate (rxn24252; gapfilling)
ATP + Inositol 1,3,4,6-tetrakisphosphate => ADP + H+ + myo-Inositol 1,2,3,4,6-pentakisphosphate (rxn24254; gapfilling)
ATP + Inositol 3-phosphate => ADP + H+ + Inositol 3,4-bisphosphate (rxn24259; gapfilling)
ATP + Inositol 3,4-bisphosphate => ADP + H+ + 1D-myo-inositol (3,4,6)-trisphosphate (rxn24260; gapfilling)
ATP + 1D-myo-inositol (3,4,6)-trisphosphate => ADP + H+ + Inositol 3,4,5,6-tetrakisphosphate (rxn24261; gapfilling)
H2O + Inositol 1,2,4,5,6-pentakisphosphate <=> Phosphate + 1D-myo-inositol (1,2,5,6) tetrakisphosphate (rxn24267; gapfilling)
H2O + 1D-myo-inositol (1,2,5,6) tetrakisphosphate <=> Phosphate + 1D-myo-inositol (1,2,6) trisphosphate (rxn24268; gapfilling)
H2O + 1D-myo-inositol (1,2,6) trisphosphate <=> Phosphate + 1D-myo-inositol (1,2) biphosphate (rxn24269; gapfilling)
H2O + 1D-myo-inositol (1,2) biphosphate <=> Phosphate + 1D-myo-inositol (2) monophosphate (rxn24270; gapfilling)
H2O + 1D-myo-inositol (1,2,3,6) tetrakisphosphate <=> Phosphate + 1D-myo-inositol (1,2,3) trisphosphate (rxn24272; gapfilling)
H2O + 1D-myo-inositol (1,2,3,6) tetrakisphosphate <=> Phosphate + 1D-myo-inositol (1,2,6) trisphosphate (rxn24273; gapfilling)
H2O + 1D-myo-inositol (1,2,3) trisphosphate <=> Phosphate + 1D-myo-inositol (1,2) biphosphate (rxn24274; gapfilling)
H2O + 1D-myo-inositol (1,2) biphosphate <=> Phosphate + Inositol 1-phosphate (rxn24275; gapfilling)
Phosphate + 3 H+ + Sarcosine <=> H2O + Methanamine + Acetylphosphate (rxn24277; gapfilling)
Oxopent-4-enoate <=> 2-keto-4-pentenoate (rxn24278; gapfilling)
H2O + 1D-myo-inositol (1,2,3,4) tetrakisphosphate <=> Phosphate + 1D-myo-inositol (1,2,3) trisphosphate (rxn24280; gapfilling)
H2O + 1D-myo-inositol (1,2,3,4) tetrakisphosphate <=> Phosphate + 1D-myo-inositol (2,3,4) trisphosphate (rxn24281; gapfilling)
H2O + 1D-myo-inositol (2,3,4) trisphosphate <=> Phosphate + 1D-myo-inositol (2,4) bisphosphate (rxn24282; gapfilling)
H2O + 1D-myo-inositol (2,4) bisphosphate <=> Phosphate + 1D-myo-inositol (2) monophosphate (rxn24283; gapfilling)
Acetyl-CoA + 5 H+ + 6 Malonyl-CoA => H2O + 7 CoA + 7 CO2 + 2-acetonyl-7-hydroxy-5-methylchromone (rxn24284; gapfilling)
Phosphate + UDP-L-ARABINOSE => UDP + H+ + beta-L-Arabinose 1-phosphate (rxn24285; gapfilling)
UTP + H+ + beta-L-Arabinose 1-phosphate <=> PPi + UDP-L-ARABINOSE (rxn24286; gapfilling)
NADPH + Acetyl-CoA + 5 H+ + 4 Malonyl-CoA => H2O + NADP + 5 CoA + 4 CO2 + 6-Hydroxymellein (rxn24287; gapfilling)
2-pyrazoline => 2 H+ + Pyrazole (rxn24293; gapfilling)
pyrazolidine => 2 H+ + 2-pyrazoline (rxn24294; gapfilling)
1,3-Propanediamine => 4 H+ + pyrazolidine (rxn24295; gapfilling)
NADPH + O2 + H+ + 2,4,6-Trihydroxybenzophenone => H2O + NADP + 2,3',4,6-Tetrahydroxybenzophenone (rxn24298; gapfilling)
NADPH + O2 + 2,3',4,6-Tetrahydroxybenzophenone => 2 H2O + NADP + Gentisein (rxn24299; gapfilling)
NADPH + O2 + 2,3',4,6-Tetrahydroxybenzophenone => 2 H2O + NADP + 1,3,5-Trihydroxyxanthone (rxn24300; gapfilling)
NADPH + O2 + Gentisein => H2O + NADP + Norathyriol (rxn24301; gapfilling)
NADPH + O2 + 2 H+ + 1,3,5-Trihydroxyxanthone => H2O + NADP + Demethylbellidifolin (rxn24302; gapfilling)
NADPH + O2 + 1,3,5-Trihydroxyxanthone => H2O + NADP + 1,3,5,6-tetrahydroxyxanthone (rxn24303; gapfilling)
Ornithine + Succinyl-CoA => CoA + H+ + N2-Succinyl-L-ornithine (rxn24306; gapfilling)
2-Oxoglutarate + L-Arginine <=> L-Glutamate + 2-Oxo-5-guanidinopentanoate (rxn24308; gapfilling)
NH3 + Acetylphosphate + Ox-Thioredoxin => Phosphate + Glycine + Red-Thioredoxin (rxn24309; gapfilling)
CO2 + PPi + 3-phytyl-1,4-naphtoquinol => H+ + 1-4-Dihydroxy-2-naphthoate + Phytyl diphosphate (rxn24310; gapfilling)
S-Adenosyl-L-methionine + 3-phytyl-1,4-naphtoquinol => S-Adenosyl-homocysteine + H+ + Phytonadiol (rxn24312; gapfilling)
Pyruvate + L-Histidine <=> L-Alanine + Imidazole pyruvate (rxn24313; gapfilling)
S-Adenosyl-L-methionine + XAN <=> S-Adenosyl-homocysteine + H+ + 3-Methylxanthine (rxn24324; gapfilling)
S-Adenosyl-L-methionine + 3-Methylxanthine <=> S-Adenosyl-homocysteine + H+ + Theobromine (rxn24325; gapfilling)
S-Adenosyl-L-methionine + Demethylated-methyl-acceptors <=> S-Adenosyl-homocysteine + Methylated-methyl-acceptors (rxn24326; gapfilling)
ADPglucose + alpha-D-Glucose 6-phosphate <=> ADP + H+ + Trehalose 6-phosphate (rxn24327; gapfilling)
3 H+ + 3 Malonyl-CoA + 3-phenylpropionyl-CoA => 4 CoA + 4 CO2 + Dihydropinosylvin (rxn24328; gapfilling)
ATP + CoA + Succinylbenzoate <=> ADP + Phosphate + Succinylbenzoyl-CoA (rxn24330; gapfilling)
NADPH + H+ + 3-(3,4-Dihydroxyphenyl)pyruvate <=> NADP + R(+)-3,4-dihydroxyphenyllactate (rxn24341; gapfilling)
H+ + 3-Methyl-2-oxobutanoate => CO2 + isobutanal (rxn24344; gapfilling)
NAD + Sorbitol <=> NADH + H+ + D-Fructose (rxn24346; gapfilling)
NAD + Isobutyl alcohol <=> NADH + H+ + isobutanal (rxn24352; gapfilling)
NADPH + H+ + dihydroGG-chl a => NADP + tetrahydroGG-chl a (rxn24360; gapfilling)
GLUCOSYL-GLYCOGENIN + UDP-GLUCOSE <=> UDP + H+ + (1,4-alpha-D-glucosyl)n-glucosyl glucogenin (rxn24364; gapfilling)
O2 + 2-Oxoglutarate + Gibberellin A15 => CO2 + Succinate + Gibberellin A37 (rxn24375; gapfilling)
2-Oxoglutarate + L-beta-Leucine <=> L-Glutamate + beta-Ketoisocaproate (rxn24380; gapfilling)
H2O + beta-Ketoisocaproate => Acetate + H+ + Isobutyrate (rxn24381; gapfilling)
D-3-HYDROXYACYL-COA <=> H2O + TRANS-D2-ENOYL-COA (rxn24390; gapfilling)
NAD + BCAA-dehydrogenase-DH-lipoyl <=> NADH + H+ + BCAA-dehydrogenase-lipoyl (rxn24412; gapfilling)
UDP-L-rhamnose + Prunin <=> UDP + H+ + Narirutin (rxn24413; gapfilling)
NAD + beta-erythro-methylmalate => NADH + CO2 + 2-Oxobutyrate (rxn24419; gapfilling)
Hesperetin + UDP-GLUCOSE <=> UDP + H+ + hesperitin-7-O-beta-D-glucoside (rxn24425; gapfilling)
UDP-L-rhamnose + hesperitin-7-O-beta-D-glucoside <=> UDP + H+ + Ciratin (rxn24427; gapfilling)
UDP-L-rhamnose + hesperitin-7-O-beta-D-glucoside <=> UDP + H+ + Neohesperidin (rxn24428; gapfilling)
3MOP => CO2 + 2-Methylbutyrate (rxn24432; gapfilling)
DMAPP + Genistein => PPi + 3'-prenyl-5,7,4'-trihydroxyisoflavone (rxn24437; gapfilling)
DMAPP + Genistein => PPi + 8-prenyl-5,7,4'-trihydroxyisoflavone (rxn24438; gapfilling)
3 H+ + 3 Malonyl-CoA + Isobutyryl-CoA => 4 CoA + 3 CO2 + Phlorisobutyrophenone (rxn24454; gapfilling)
O2 + H+ + deoxyhumulone => H2O + Humulone (rxn24455; gapfilling)
O2 + H+ + deoxycohumulone => H2O + cohumulone (rxn24456; gapfilling)
DMAPP + 4-prenylphlorisovalerophenone => PPi + deoxyhumulone (rxn24457; gapfilling)
DMAPP + 3-Methyl-1-(2,4,6-trihydroxyphenyl)butan-1-one => PPi + 4-prenylphlorisovalerophenone (rxn24458; gapfilling)
DMAPP + Phlorisobutyrophenone => PPi + 4-prenylphlorisobutyrophenone (rxn24459; gapfilling)
DMAPP + 4-prenylphlorisobutyrophenone => PPi + deoxycohumulone (rxn24460; gapfilling)
2 H+ + 2 Malonyl-CoA + Isovaleryl-CoA => 3 CoA + 2 CO2 + 6-isobutyl-4-hydroxy-2-pyrone (rxn24464; gapfilling)
3 H+ + 3 Malonyl-CoA + Isovaleryl-CoA => 4 CoA + 3 CO2 + 6-(4-methyl-2-oxopentyl)-4-hydroxy-2-pyrone (rxn24465; gapfilling)
Trans-3-enoyl-CoAs <=> TRANS-D2-ENOYL-COA (rxn24471; gapfilling)
D-3-HYDROXYACYL-COA <=> H2O + Cis-2-enoyl-CoAs (rxn24473; gapfilling)
2 H+ + 3 Malonyl-CoA + Hexanoyl-CoA => 4 CoA + 3 CO2 + 2,4-dihydroxy-6-pentylbenzoic acid (rxn24477; gapfilling)
Geranyldiphosphate + 2,4-dihydroxy-6-pentylbenzoic acid => PPi + CBGA (rxn24478; gapfilling)
O2 + CBGA => H2O2 + 1-hydroxy-6,6,9-trimethyl-3-pentyl-6a,7,8,10a-tetrahydro-6H-benzo[c]chromene-2-carboxylic acid (rxn24479; gapfilling)
O2 + CBGA => H2O2 + 5-hydroxy-2-methyl-2-(4-methylpent-3-enyl)-7-pentyl-chromene-6-carboxylic acid (rxn24481; gapfilling)
H+ + 1-hydroxy-6,6,9-trimethyl-3-pentyl-6a,7,8,10a-tetrahydro-6H-benzo[c]chromene-2-carboxylic acid => CO2 + Dronabinol (rxn24482; gapfilling)
H+ + 5-hydroxy-2-methyl-2-(4-methylpent-3-enyl)-7-pentyl-chromene-6-carboxylic acid => CO2 + Cannabichromene (rxn24484; gapfilling)
Neryl diphosphate + 2,4-dihydroxy-6-pentylbenzoic acid => PPi + CBNRA (rxn24485; gapfilling)
Acetyl-CoA + 12 H+ + 5 Malonyl-CoA => 2 H2O + 6 CoA + 5 CO2 + 2,4-dihydroxy-6-pentylbenzoic acid (rxn24486; gapfilling)
Acetyl-CoA + Neu5Ac => CoA + N-Acetyl-9-O-acetylneuraminate (rxn24487; gapfilling)
CBNRA => 2 H+ + 5-hydroxy-2-methyl-2-(4-methylpent-3-enyl)-7-pentyl-chromene-6-carboxylic acid (rxn24489; gapfilling)
UDP-N-acetylglucosamine + MANNOSYL-ETCETERA-MANNOSYL-R <=> UDP + H+ + ACETYL-GLUCOSAMINYL-ETCETERA-MANNOSYL-R (rxn24490; gapfilling)
UDP-N-acetylglucosamine + DI-N-ACETYL-BETA-D-GLUCOSAMINYL <=> UDP + H+ + TRI-N-ACETYL-BETA-D-GLUCOSAMINYL (rxn24491; gapfilling)
UDP-N-acetylglucosamine + GLUCOSAMINYL-ETCETERA-MANNOSYL-R <=> UDP + GLUCOSAMINYL-14-ETCETERA-MANNOSYL-R (rxn24492; gapfilling)
NADPH + O2 + H+ + delta5-Avenasterol => H2O + NADP + (22alpha)-hydroxy-isofucosterol (rxn24494; gapfilling)
2 O2 + beta-Carotene => 2 beta-Ionone + 4,9-dimethyldodeca-2,4,6,8,10-pentaene-1,12-dial (rxn24496; gapfilling)
2 O2 + Lutein => 3-hydroxy-9-apo-delta-caroten-9-one + 3-hydroxy-9-apo-beta-caroten-9-one + 4,9-dimethyldodeca-2,4,6,8,10-pentaene-1,12-dial (rxn24497; gapfilling)
H2O + Acyl-[acyl-carrier protein] <=> ACP + Fatty-Acids (rxn24506; gapfilling)
O2 + H+ + Stearoyl-[acyl-carrier protein] + Reduced-ferredoxins <=> 2 H2O + Oleoyl-ACPs + Oxidized-ferredoxins (rxn24508; gapfilling)
ATP + CoA + Long-Chain-Fatty-Acids <=> PPi + AMP + H+ + Fatty-Acyl-CoA (rxn24510; gapfilling)
4alpha-hydroxy-5,6,7,8-tetrahydrobiopterin <=> H2O + BIOPTERIN (rxn24515; gapfilling)
dGTP + Depurinated-DNA <=> Deoxyribose triphosphate + DNA-N (rxn24517; gapfilling)
NADP + TRANS-D2-ENOYL-COA <=> NADPH + H+ + TETRADEHYDROACYL-COA (rxn24518; gapfilling)
H2O + Propionyl-CoA => CoA + H+ + Propionate (rxn24522; gapfilling)
H2O + Diacylglycerides <=> Carboxylates + Monoacylglycerols (rxn24525; gapfilling)
H2O + Triacylglycerols <=> H+ + Carboxylates + Diacylglycerides (rxn24526; gapfilling)
H2O + Monoacylglycerols <=> Glycerol + Carboxylates (rxn24527; gapfilling)
3-phosphoadenylylsulfate + Dermatan-NAcGal-4-sulfates <=> Adenosine 3-5-bisphosphate + H+ + Dermatan-NAcGal-46-disulfates (rxn24528; gapfilling)
3-phosphoadenylylsulfate + CHONDROITIN-4-SULFATE <=> Adenosine 3-5-bisphosphate + H+ + CHONDROITIN-46-DISULFATE (rxn24530; gapfilling)
Quinate + NAD-P-OR-NOP <=> H+ + 5-Dehydroquinate + NADH-P-OR-NOP (rxn24537; gapfilling)
GDP-mannose + Heteroglycans <=> GDP + 3-Alpha-Mannosyl-Heteroglycans (rxn24550; gapfilling)
O2 + 2-Oxoglutarate + Dihydroflavonols <=> H2O + CO2 + Succinate + H+ + Flavonols (rxn24553; gapfilling)
IdB 1027 + UDP-GLUCOSE <=> UDP + H+ + cyanidin 5-O-beta-D-glucoside (rxn24556; gapfilling)
cyanidin 5-O-beta-D-glucoside + UDP-GLUCOSE <=> UDP + cyanidin-3,5-diglucoside (rxn24558; gapfilling)
Sulfuretin + UDP-GLUCOSE <=> UDP + H+ + sulfuretin 6-glucoside (rxn24568; gapfilling)
zeta-Carotene + Acceptor <=> Neurosporene + Donor-H2 (rxn24570; gapfilling)
O2 + epsilon,epsilon-carotene-3-diol + Donor-H2 <=> H2O + Lactucaxanthin + Acceptor (rxn24573; gapfilling)
O2 + 4-Methylcatechol => H+ + 2-Hydroxy-6-oxo-hept-2,4-dienoate (rxn24579; gapfilling)
H2O + S-(4-methylthiobutylhydroximoyl)-L-cysteine => NH3 + Pyruvate + H+ + 4-Methylthiobutylthiohydroximate (rxn24582; gapfilling)
pyrrocorphinate + Donor-H2 <=> Acceptor + dihydrocorphinate (rxn24588; gapfilling)
dihydrocorphinate + Donor-H2 <=> Acceptor + tetrahydrocorphinate (rxn24589; gapfilling)
tetrahydrocorphinate <=> factor F430 seco-precursor (rxn24590; gapfilling)
H+ + factor F430 seco-precursor <=> H2O + Factor F430 (rxn24591; gapfilling)
H2O2 + Heme <=> Heme D (rxn24592; gapfilling)
Glyceraldehyde3-phosphate => Phosphate + enolaldehyde (rxn24594; gapfilling)
GTP + L-Lactate => GDP + H+ + (2S)-2-phospholactate (rxn24595; gapfilling)
GTP + H+ + (2S)-2-phospholactate <=> PPi + lactyl-(2)-diphospho-(5')-guanosine (rxn24596; gapfilling)
L-Glutamate + GTP + Coenzyme F420-0 => Phosphate + GDP + H+ + coenzyme gamma-F420-1 (rxn24597; gapfilling)
L-Glutamate + GTP + coenzyme gamma-F420-1 => Phosphate + GDP + H+ + coenzyme F420-2 (rxn24598; gapfilling)
ATP + L-Glutamate + coenzyme F420-2 => ADP + Phosphate + H+ + coenzyme alpha-F420-3 (rxn24604; gapfilling)
H+ + Methanol + MTAC <=> H2O + METHYL-MTAC (rxn24606; gapfilling)
CoM + METHYL-MTAC <=> H+ + Methyl CoM + MTAC (rxn24607; gapfilling)
H+ + Methanamine + MtmC-Proteins <=> NH3 + Methylated-MtmC-Proteins (rxn24608; gapfilling)
CoM + Methylated-MtmC-Proteins <=> H+ + Methyl CoM + MtmC-Proteins (rxn24609; gapfilling)
H+ + (CH3)3N + MttC-Proteins <=> (CH3)2NH + Methylated-MttC-Proteins (rxn24612; gapfilling)
CoM + Methylated-MttC-Proteins <=> H+ + Methyl CoM + MttC-Proteins (rxn24613; gapfilling)
Methanophenazine + Reduced-Factor-F420 <=> Dihydromethanophenazine + Oxidized-Factor-F420 (rxn24614; gapfilling)
H2O + Phosphoenolpyruvate + Glycerone-phosphate <=> methanofuran biosynththesis intermediate MF1 (rxn24618; gapfilling)
methanofuran biosynththesis intermediate MF1 => Phosphate + methanofuran biosynththesis intermediate MF2 (rxn24619; gapfilling)
methanofuran biosynththesis intermediate MF2 <=> H2O + methanofuran biosynththesis intermediate MF3 (rxn24620; gapfilling)
methanofuran biosynththesis intermediate MF3 => phosphate-ester-of-dihydrofuran (rxn24621; gapfilling)
phosphate-ester-of-dihydrofuran => H2O + 2,4-substituted-furan phosphate (rxn24622; gapfilling)
H2O + Acetyl-CoA + trans-homoaconitate => CoA + H+ + pentane-1,3,4,5-tetracarboxylate (rxn24623; gapfilling)
H2O + hexane-6-keto-1,3,4,6-tetracarboxylate => CO2 + 2 H+ + pentane-1,3,4,5-tetracarboxylate (rxn24624; gapfilling)
hexane-6-ol-1,3,4,6-tetracarboxylate => 2 H+ + hexane-6-keto-1,3,4,6-tetracarboxylate (rxn24625; gapfilling)
ATP + H+ + 2,4-substituted-furan phosphate + NADH-P-OR-NOP <=> ADP + Phosphate + 2-furaldehyde phosphate + NAD-P-OR-NOP (rxn24627; gapfilling)